Synechococcus elongatus PCC 7942: enzymatic reactions outside pathways, EC 3.6

Source: SynelCyc

Reactions:
- a double-helix DNA + ATP + H2O <=> an unwound double-stranded DNA + ADP + phosphate + H+ (EC 3.6.4.12; RXN-11135)
   enzyme: putative DNA helicase, encoded by SYNPCC7942_2515
- H2O + diphosphate => H+ + 2 phosphate (EC 3.6.1.1; INORGPYROPHOSPHAT-RXN)
   enzyme: Inorganic diphosphatase, encoded by SYNPCC7942_1383; located in cytosol
- H2O + ATP => H+ + diphosphate + AMP (EC 3.6.1.8; ATP-PYROPHOSPHATASE-RXN)
   enzyme: ATPase, encoded by SYNPCC7942_1450, SYNPCC7942_0782, SYNPCC7942_0622, SYNPCC7942_0640, SYNPCC7942_0082, SYNPCC7942_1312, SYNPCC7942_2109, SYNPCC7942_1133; located in membrane
   enzyme: ATPase, encoded by SYNPCC7942_0941, SYNPCC7942_1244, SYNPCC7942_0350, SYNPCC7942_1639, SYNPCC7942_2071, SYNPCC7942_2148, SYNPCC7942_0181, SYNPCC7942_1414, SYNPCC7942_1305, SYNPCC7942_0255, SYNPCC7942_2236, SYNPCC7942_0564, SYNPCC7942_1620, SYNPCC7942_0815, SYNPCC7942_0417, SYNPCC7942_0560
   enzyme: ATPase, encoded by SYNPCC7942_0960, SYNPCC7942_0513; located in inner membrane
   enzyme: ATPase, encoded by SYNPCC7942_0427; located in periplasm
- long chain polyphosphate + H2O <=> long chain polyphosphate + phosphate (EC 3.6.1.11; EXOPOLYPHOSPHATASE-RXN)
   enzyme: exopolyphosphatase, encoded by ppx (SYNPCC7942_1965)
- an unfolded protein + ATP + H2O <=> a protein + ADP + phosphate + H+ (EC 3.6.4.9, 3.6.4.10; RXN0-1061)
   enzyme: ATPase, encoded by SYNPCC7942_1620, SYNPCC7942_0815, SYNPCC7942_1414, SYNPCC7942_1639, SYNPCC7942_2071, SYNPCC7942_0417, SYNPCC7942_0560, SYNPCC7942_1244, SYNPCC7942_0350, SYNPCC7942_2148, SYNPCC7942_0181, SYNPCC7942_1305, SYNPCC7942_0255, SYNPCC7942_2236, SYNPCC7942_0564, SYNPCC7942_0941
   enzyme: ATPase, encoded by SYNPCC7942_0960, SYNPCC7942_0513; located in inner membrane
   enzyme: ATPase, encoded by SYNPCC7942_1450, SYNPCC7942_0782, SYNPCC7942_0082, SYNPCC7942_0622, SYNPCC7942_1133, SYNPCC7942_0640, SYNPCC7942_1312, SYNPCC7942_2109; located in membrane
   enzyme: ATPase, encoded by SYNPCC7942_0427; located in periplasm
- GTP + H2O => H+ + GDP + phosphate (EC 3.6.5.1, 3.6.5.2, 3.6.5.3, 3.6.5.4, 3.6.5.5, 3.6.5.6, 3.6.1.15; RXN0-5462)
   enzyme: GTPase EngC, encoded by rsgA (SYNPCC7942_2076); located in cytosol
- a membrane compartment + ATP + H2O => 2 membrane compartment + ADP + phosphate + H+ (EC 3.6.4.6; 3.6.4.6-RXN)
   enzyme: ATP-dependent metalloprotease FtsH, encoded by ftsH2 (SYNPCC7942_0942), ftsH4 (SYNPCC7942_1314), ftsH3 (SYNPCC7942_0998), ftsH1 (SYNPCC7942_0297); located in thylakoid membrane (sensu Cyanobacteria)
- wound RNA + ATP + H2O <=> an unwound RNA + ADP + phosphate + H+ (EC 3.6.4.13; RXN-11109)
   enzyme: ATPase, encoded by SYNPCC7942_0622, SYNPCC7942_1133, SYNPCC7942_0640, SYNPCC7942_1312, SYNPCC7942_2109, SYNPCC7942_1450, SYNPCC7942_0782, SYNPCC7942_0082; located in membrane
   enzyme: ATPase, encoded by SYNPCC7942_2148, SYNPCC7942_0181, SYNPCC7942_1305, SYNPCC7942_0815, SYNPCC7942_0255, SYNPCC7942_0417, SYNPCC7942_0560, SYNPCC7942_2236, SYNPCC7942_0564, SYNPCC7942_1620, SYNPCC7942_0941, SYNPCC7942_1244, SYNPCC7942_0350, SYNPCC7942_1639, SYNPCC7942_2071, SYNPCC7942_1414
   enzyme: ATPase, encoded by SYNPCC7942_0513, SYNPCC7942_0960; located in inner membrane
   enzyme: GroEL, encoded by groL (SYNPCC7942_2313)
   enzyme: GroES, encoded by groS (SYNPCC7942_2314)
   enzyme: ATPase, encoded by SYNPCC7942_0427; located in periplasm
- ADP-D-ribose + H2O <=> AMP + D-ribofuranose 5-phosphate + 2 H+ (EC 3.6.1.53, 3.6.1.13; RXN0-1441)
   enzyme: ADP-ribose pyrophosphatase, encoded by nudF (SYNPCC7942_2271)
- dGTP + H2O => H+ + dGMP + diphosphate (EC 3.6.1.19; RXN0-385)
   enzyme: mutator mutT protein A/G-specific adenine glycosylase, encoded by SYNPCC7942_0673
